Pathway figure: Biosynthetic pathway for purine nucleotides in H
Paper: Enhancement of Nucleoside Production in Hirsutella sinensis Based on Biosynthetic Pathway Analysis. Zhi-Qiang Liu, et al. Biomed Res Int. 2017;2017:2520347. PMC5733210, Figure 1

Caption: Biosynthetic pathway for purine nucleotides in H. sinensis. The biosynthetic pathway of purine nucleotides in H. sinensis was constructed based on KEGG annotation of H. sinensis transcriptome. The punA, adenosine kinase, APRT, AMP deaminase, IMP dehydrogenase, GMP synthase, and guanine deaminase involved in the biosynthetic pathway for purine nucleotides were annotated in the H. sinensis transcriptome.
